# Farnesol <=> Farnesal
KEGG reaction R08145

Equation:
Farnesol <=> Farnesal

Compounds:
Farnesol (C01493)
Farnesal (C16501)
